MNXR129637: aldose reductase

Reaction: D-quinovose (MNXM1105805) + NADPH (MNXM738702) = 6-Deoxy-D-sorbitol (MNXM164371) + NADP(+) (MNXM5)
Not balanced or not checked.
EC numbers: 1.1.1.21 (aldose reductase)

The same reaction in each source database:
- SABIO-RK 10348: H+ + NADPH + 6-Deoxy-D-glucose = NADP+ + 6-Deoxy-D-sorbitol
